A mathematical model

Component T
  values: T = 1e+06 per ml, lamda = 10000 second order rate constant, d = 0.01 first order rate constant
  d(T)/dtime = lamda - (d * T + k * T * VI)
Component T_
  values: T_ = 1 per ml, tau = 1.5 first order rate constant, m = 0.01 first order rate constant
  d(T_)/dtime = k * T * (time - tau) * VI * (time - tau) * exp((-m) * tau) - delta * T_
Component VI
  values: VI = 1 per ml
  d(VI)/dtime = N * delta * T_ * (1 - epsilon_PI) - c * VI
Component VNI
  values: VNI = 2 per ml
  d(VNI)/dtime = N * delta * T_ * epsilon_PI - c * VNI
Component epsilon_PI
  values: IC50 = 9e-07 mg per ml
  epsilon_PI = Cc / (IC50 + Cc)
Component Cb
  values: Vd = 28000 ml, F = 1, D = 600 mg
  Cb = F * D / Vd * ka / (ke - ka) * (exp((-ka) * time) - exp((-ke) * time))
Component Cc
  values: Cc = 0 mg per ml, kacell = 24000 first order rate constant, kecell = 1.1 first order rate constant
  d(Cc)/dtime = kacell * Cx - kecell * Cc
Component Cx
  values: H = 0.052, fb = 0.99
  Cx = {(1 - fb) * H * Cb - Cc if (1 - fb) * H * Cb - Cc > 0; otherwise 0}
Component kinetic_parameters
  values: N = 2500, c = 23 first order rate constant, k = 2.4e-08 flux, delta = 0.01 first order rate constant, ka = 14.64 first order rate constant, ke = 6.86 first order rate constant

This is Modelling the Complex Patterns of Viral Load Decay under Antiretroviral Therapy (CellML model, repository ModelEngineering/ExplorerSB).

Publication: PMID 14637059

This model is valid CellML but can not be integrated as it is overconstrained. Some variables are not initialised but more importantly the model contains time delays, making it unsuitable for description using CellML.
When treated with antiretroviral therapy, the plasma viral loads in HIV patients decline in three distinct phases:
When the treatment is initially administered there is a 6 to 72 hour delay before the viral loads begin to decline;
following this shoulder period viral load decline rapidly for about one week;
finally, viral loads continue to decrease, but at a slower rate.
In the Dixit and Perelson 2004 publication described here, the authors present a mathematical model that combines pharmacokinetics and viral dynamics and includes intracellular delay. The model of viral dynamics is based on that published by Perelson et al. (see below). To accurately represent the pharmacokinetics they assume a two compartment model consisting of blood and cells. The models of viral dynamics and pharmacokinetics are connected via a parameter which represents drug specific efficacy. Because reverse transcriptase inhibitors (RTIs) and protease inhibitors (PIs) have very different effects on the duration of the intracellular delay, they have been modelled separately (see and ).
The complete original paper reference is cited below:
Complex patterns of viral load decay under antiretroviral therapy: influence of pharmacokinetics and intracelllar delay, Narendra M. Dixit and Alan S. Perelson, 2004, Journal of Theoretical Biology , 226, 95-109. PubMed ID: 14637059